A KEGG ortholog group

[Pathways]
  Insulin signaling pathway (map04910)

[Functional classification]
  KEGG Orthology (KO) > Brite Hierarchies > Protein families: metabolism > Protein phosphatases and associated proteins
  Protein phosphatases and associated proteins > Protein serine/threonine phosphatases > Phosphoprotein phosphatases (PPPs) > Protein phosphatase-1 > PP1-interacting proteins (PIPs)

This ortholog is protein phosphatase 1 regulatory subunit 3F.
KEGG ortholog K17453
Symbol: PPP1R3F, R3F

[Genes in model organisms]
  Homo sapiens (human): PPP1R3F
  Mus musculus (house mouse): Ppp1r3f
  Rattus norvegicus (rat): Ppp1r3f

[References]
  Kelsall IR et al. R3F, a novel membrane-associated glycogen targeting subunit of protein phosphatase 1 regulates glycogen synthase in astrocytoma cells in response to glucose and extracellular signals. J Neurochem 118:596-610 (2011) doi:10.1111/j.1471-4159.2011.07345.x
